Prdx3 (MGI:MGI:88034)
GO-CAM causal activity model. Organism: Mus musculus.

Annotated activities:
- Prdx3 has identical protein binding; input Prdx3 [physical interaction: PMID 11591653]
- Prdx3 acts causally upstream of or within response to oxidative stress [mutant phenotype: PMID 17316558]
- Prdx3 acts causally upstream of or within response to lipopolysaccharide [mutant phenotype: PMID 17316558]
- Prdx3 acts causally upstream of or within hydrogen peroxide catabolic process [sequence orthology: PMID 7751935]
- Prdx3 acts causally upstream of or within maternal placenta development [mutant phenotype: PMID 18544346]
- Prdx3 acts causally upstream of or within myeloid cell differentiation [mutant phenotype: PMID 2210385]
Other statements:
- Prdx3 (located in mitochondrion (part of brain)) [high throughput direct assay: PMID 14651853]
- Prdx3 (located in mitochondrion (part of heart)) [high throughput direct assay: PMID 14651853]
- Prdx3 (located in mitochondrion (part of liver)) [high throughput direct assay: PMID 14651853]
- Prdx3 (located in mitochondrion (part of metanephros)) [high throughput direct assay: PMID 14651853]
- Prdx3 (located in mitochondrion) [high throughput direct assay: PMID 18614015]